a holo SibD non-ribosomal peptide synthase (cpd48940) in ModelSEED biochemistry

formula C14H26N3O8PR2S, charge 0; SMILES *[NH2+][C@@H](COP(=O)([O-])OCC(C)(C)[C@@H](O)C(=O)NCCC(=O)NCCS)C(*)=O

MetaCyc SibD-NRPS

Formed in:
- NADPH + H+ + (2S)-1-(2-amino-3,5-dihydroxy-4-methylbenzoyl)-4-propylidenepyrrolidine-2-carboxy-[SibD non-ribosomal peptide synthase] <=> NADP + (5E,7S,8R)-8,11,13-trihydroxy-12-methyl-5-propylidene-3,9-diazatricyclo[8.4.0.03,7]tetradeca-1(14),10,12-trien-2-one + a holo SibD non-ribosomal peptide synthase (rxn57568)
Consumed in:
- (2S)-4-propylidenepyrrolidine-2-carboxy-adenylate + a holo SibD non-ribosomal peptide synthase <=> AMP + (2S)-4-propylidenepyrrolidine-2-carboxy-[SibD non-ribosomal peptide synthase] (rxn58185)